Regulator: E2F1 (E2F transcription factor 1) (part 2 of 3)
Species: Homo sapiens
Database: CollecTRI2
Regulator class: DNA-binding transcription factor
Content: signed links from curated resources and from text mining of abstracts (ExTRI2); counts in brackets are statements of an increase or a decrease

Activated targets, continued:
- BRD7: ExTRI2; PMID 34163028
- YBX3: ExTRI2, TFactS, DoRothEA_A (7 up, 0 down); PMID 15313206, 16865284
- ARHGAP11A: ExTRI2; PMID 37302068
- WNT7B: ExTRI2; PMID 37373067
- XRCC6: ExTRI2; PMID 31287003
- CKS1BP7: ExTRI2; PMID 24574749
- CDK16 (cyclin dependent kinase 16): ExTRI2; PMID 28716136
- ZEB1: ExTRI2, TFactS, DoRothEA_A (6 up, 1 down); PMID 17655524, 35030974, 25466554, 25600647, 29980789
- PDX1: ExTRI2; PMID 24250814
- CHRNA7: ExTRI2 (2 up, 0 down); PMID 27228072
- ODC1 (ornithine decarboxylase 1): ExTRI2; PMID 12851485
- VTRNA2-1: ExTRI2 (2 up, 0 down); PMID 31966795
- DEPDC1B: ExTRI2; PMID 31690716
- KIR3DL1: ExTRI2, TRRUST, TFactS, NTNU Curated, DoRothEA_A (9 up, 0 down); PMID 18358829, 19176033
- SKP2: ExTRI2, TRRUST, TFactS, NTNU Curated, Pavlidis2021, DoRothEA_A (24 up, 5 down); PMID 23352642, 17483325, 20424123, 23348237, 24574749, 17471231, 16331253, 22372491 and 8 more
- E2F6: ExTRI2, TRRUST, TFactS, DoRothEA_A (4 up, 0 down); PMID 16107498
- BOK: ExTRI2; PMID 16772296
- KRT5: ExTRI2; PMID 12036945, 21966451
- MIR203A: ExTRI2 (2 up, 0 down); PMID 25216463
- MCPH1: ExTRI2, TRRUST, SIGNOR, NTNU Curated, DoRothEA_A (8 up, 0 down); PMID 22136275
- ABCG2: ExTRI2, NTNU Curated (4 up, 0 down); PMID 24276245, 26268246
- ESCO2: ExTRI2; PMID 28228757
- ELF4: ExTRI2, TFactS, SIGNOR, NTNU Curated (8 up, 1 down); PMID 20805247, 25081543
- RPA2: ExTRI2, TRRUST, NTNU Curated (3 up, 0 down); PMID 11313881, 28007956
- DBF4: ExTRI2, HTRI, TRRUST, TFactS, NTNU Curated, DoRothEA_A (5 up, 0 down); PMID 12015319, 18503552
- PLK4: ExTRI2, TFactS, NTNU Curated, DoRothEA_A (5 up, 0 down); PMID 18439978, 34736484
- TP53BP2 (tumor protein p53 binding protein 2): ExTRI2, HTRI, TRRUST, TFactS, NTNU Curated, DoRothEA_A (9 up, 1 down); PMID 15592436, 15706352, 19610065, 15731768, 31830533, 29890207
- TSPYL2: ExTRI2; PMID 36918555
- CDT1: ExTRI2, TFactS, GEREDB, DoRothEA_A (4 up, 0 down); PMID 14990995
- MMP14: ExTRI2, NTNU Curated (2 up, 0 down); PMID 22086850, 26145228
- CCAT2: ExTRI2 (2 up, 0 down); PMID 29511595
- SLC11A1: NTNU Curated (3 up, 0 down); PMID 21453717
- CDCA8: ExTRI2; PMID 35094010
- PFKFB1: TFactS; PMID 12139485
- VMP1: ExTRI2, DoRothEA_A; PMID 32655498
- RNASEH2A: ExTRI2 (3 up, 0 down); PMID 30696738
- RPP14: ExTRI2 (8 up, 0 down); PMID 11705881, 10594030, 22621932, 11526499, 10914734, 11870517, 15716352
- GRAMD4: ExTRI2, GOA; PMID 15565177, 21127500
- BIRC5: ExTRI2, TRRUST, TFactS, NTNU Curated, DoRothEA_A (13 up, 2 down); PMID 17848598, 19102934, 23449974, 15271987, 16601104, 19497660, 34712656, 37915752 and 5 more
- CDKN2B-AS1: ExTRI2, TFactS, NTNU Curated, Pavlidis2021 (6 up, 0 down); PMID 20664976, 30258009, 23416462
- MX1: ExTRI2; PMID 26175399
- PTPRO: ExTRI2, TRRUST, TFactS, DoRothEA_A (2 up, 0 down); PMID 18644370
- HOXA10 (homeobox A10): ExTRI2 (3 up, 0 down); PMID 35072529
- UHRF1: ExTRI2, TRRUST, GEREDB, NTNU Curated, DoRothEA_A (5 up, 1 down); PMID 12838312, 15361834, 23023523, 24453336, 19501055, 30696879
- TSHZ1: ExTRI2 (2 up, 0 down); PMID 30104253
- POLE3: TFactS, NTNU Curated; PMID 16403426
- PPP1R13L: ExTRI2 (2 up, 0 down); PMID 26024388
- MIR301A: ExTRI2; PMID 31762806
- NT5E: ExTRI2 (3 up, 0 down); PMID 27430240
- SPHK1 (sphingosine kinase 1): ExTRI2 (5 up, 0 down); PMID 26540633, 32780686, 26590717, 30865882
- B4GALT1: TFactS, DoRothEA_A (2 up, 0 down); PMID 20538716
- BANF1: ExTRI2; PMID 33323379
- SPP1: ExTRI2; PMID 37160307
- RRM2B: ExTRI2 (3 up, 0 down); PMID 25312903, 26921499
- MCM5: ExTRI2, TRRUST, TFactS, NTNU Curated, DoRothEA_A (3 up, 0 down); PMID 17210690, 11799067, 25916094
- PIK3CA: ExTRI2 (2 up, 0 down); PMID 18722373
- INSR: NTNU Curated; PMID 19703789
- ATAD5: ExTRI2; PMID 26722215
- AXIN2: ExTRI2, TFactS, DoRothEA_A (8 up, 0 down); PMID 15766563, 15572025
- CDC25C: ExTRI2; PMID 22962304
- TRIB2: NTNU Curated (2 up, 0 down); PMID 24516045
- CENPM (centromere protein M): ExTRI2; PMID 35462155
- CACYBP: ExTRI2; PMID 29197151
- ATG7 (autophagy related 7): TFactS; PMID 19657746
- MYB: ExTRI2, TRRUST, TFactS, GEREDB, DoRothEA_A (5 up, 0 down); PMID 8137237, 7929342, 16299810, 15867358, 10567569, 7565760, 18722373, 34428276
- ILK: ExTRI2 (3 up, 0 down); PMID 26905583, 26616862, 27936345
- FGFR2: ExTRI2, TFactS (6 up, 0 down); PMID 12944911, 28339052, 23613863, 28132898, 24290378
- FZD1: ExTRI2, TRRUST, NTNU Curated (6 up, 0 down); PMID 23806799, 20051274
- TCF3: ExTRI2; PMID 8289811, 7933066
- FOXM1: ExTRI2, TRRUST, NTNU Curated, DoRothEA_A (13 up, 0 down); PMID 21518729, 22802261, 28429752, 30538221, 26243836, 36587486, 31909186, 31208440 and 6 more
- ULK1: ExTRI2, TRRUST, TFactS, GEREDB, DoRothEA_A (6 up, 0 down); PMID 18408756
- BAK1: ExTRI2; PMID 33994369
- RAB34: ExTRI2 (3 up, 0 down); PMID 37456160
- PGK1: ExTRI2; PMID 30466785
- MAP1LC3A: ExTRI2, TRRUST, TFactS, DoRothEA_A (6 up, 0 down); PMID 18408756, 35092119
- MYCN: ExTRI2, HTRI, TRRUST, TFactS, NTNU Curated, DoRothEA_A (12 up, 3 down); PMID 12438307, 14645238, 16931907, 32637577, 30389914, 24337320, 24586395, 30612140 and 3 more
- ITGB1: ExTRI2 (3 up, 0 down); PMID 27654511
- DHFR: ExTRI2, TRRUST, TFactS, SIGNOR, NTNU Curated, DoRothEA_A (25 up, 0 down); PMID 14618416, 8441401, 8816912, 10597240, 10336493, 9096302, 20580656, 12565705 and 14 more
- MMP2: ExTRI2 (6 up, 0 down); PMID 30677226, 34079762, 29039472, 29050152, 31811115
- DUSP1: ExTRI2, TRRUST, TFactS, NTNU Curated, DoRothEA_A (9 up, 0 down); PMID 17638884, 17471234
- ATG4D: TFactS; PMID 19657746
- ITGA1 (integrin subunit alpha 1): ExTRI2; PMID 28264467
- TRAIP: ExTRI2; PMID 26369285
- FBXL16: ExTRI2, TFactS; PMID 20043084
- ARID1A (AT-rich interaction domain 1A): ExTRI2; PMID 33323379
- GINS2 (GINS complex subunit 2): ExTRI2; PMID 35530279
- H2AC17: TFactS; PMID 8628255
- SLC2A1: ExTRI2 (2 up, 0 down); PMID 34141461
- MAGED1: ExTRI2; PMID 32987196
- ABL1: ExTRI2; PMID 25765543
- FBN2: TFactS; PMID 19142862
- PDGFRA: ExTRI2, TFactS; PMID 18323664, 17881156
- RB1: ExTRI2, TRRUST, TFactS, NTNU Curated, Pavlidis2021, DoRothEA_A (8 up, 4 down); PMID 8264596, 16738312, 15985428, 18583990, 15618023, 10778992, 20205716, 27793841 and 6 more
- RAB31: ExTRI2 (2 up, 0 down); PMID 35072529
- GLP1R: ExTRI2 (3 up, 0 down); PMID 35947949
- FLT4: ExTRI2 (2 up, 0 down); PMID 28753861, 24014887
- NRIP1: ExTRI2, TRRUST, NTNU Curated (5 up, 0 down); PMID 22629304, 34075570
- UNG (uracil DNA glycosylase): ExTRI2, NTNU Curated (2 up, 0 down); PMID 7534293
- NELL2: ExTRI2, TRRUST, NTNU Curated, Pavlidis2021, DoRothEA_A (5 up, 0 down); PMID 23829315, 28429752, 35377220
- GLI3: ExTRI2; PMID 24044950
- MYBL2: ExTRI2, TRRUST, SIGNOR, NTNU Curated, DoRothEA_A (7 up, 3 down); PMID 14618416, 16299810, 21367750, 35135230, 8632901, 36849252, 30483774, 11870517 and 4 more
- MTOR: ExTRI2 (2 up, 0 down); PMID 18722373
- AURKA: ExTRI2, TRRUST, DoRothEA_A (5 up, 1 down); PMID 20300951, 23174854, 28420331, 36973424
- PCNA: ExTRI2, TRRUST, TFactS, SIGNOR, GEREDB, NTNU Curated, DoRothEA_A (15 up, 1 down); PMID 14618416, 12782299, 1261188, 9649317, 7623816, 9389735, 11133765, 8903355 and 12 more
- ALPL: ExTRI2; PMID 23341573
- PURA: TFactS, NTNU Curated, Pavlidis2021 (2 up, 0 down); PMID 16741925
- TOP2A: ExTRI2, TRRUST, DoRothEA_A (6 up, 0 down); PMID 11313881, 33155930, 12838312
- SERPINB5: TRRUST, SIGNOR, NTNU Curated (5 up, 0 down); PMID 20197383
- KIF2C: ExTRI2, TRRUST, TFactS, NTNU Curated, DoRothEA_A (4 up, 4 down); PMID 23610368, 18440323
- ATG10: TFactS, DoRothEA_A (2 up, 0 down); PMID 19657746
- PPP1CA: ExTRI2 (2 up, 0 down); PMID 36787863
- MALAT1: ExTRI2 (2 up, 0 down); PMID 35085770
- BRCA2: ExTRI2 (3 up, 0 down); PMID 35179959, 34952473
- BGLAP: ExTRI2 (2 up, 0 down); PMID 23341573, 23806799
- SLIT2: ExTRI2; PMID 28634044
- KDR: ExTRI2, TRRUST, TFactS, DoRothEA_A (2 up, 0 down); PMID 20516113
- XRCC5: ExTRI2; PMID 31287003
- CKS2 (CDC28 protein kinase regulatory subunit 2): ExTRI2; PMID 36096885
- USP37: SIGNOR (2 up, 0 down); PMID 21596315
- FOXP3: ExTRI2; PMID 37531206
- FOS (Fos proto-oncogene, AP-1 transcription factor subunit): ExTRI2 (2 up, 0 down); PMID 25574600
- BBC3: ExTRI2, TRRUST, TFactS, SIGNOR, NTNU Curated, DoRothEA_A (26 up, 0 down); PMID 17263886, 14684737, 20812030, 19360352, 17011204, 25449786, 16899408, 21850486 and 4 more
- NOVA1: ExTRI2; PMID 30696738
- FADS2: ExTRI2; PMID 32127356
- TP73: ExTRI2, TRRUST, TFactS, NTNU Curated, DoRothEA_A (53 up, 3 down); PMID 11115495, 12766778, 17980704, 11988839, 19188449, 11101847, 18521084, 15210709 and 41 more
- MT1G: ExTRI2, HTRI, TRRUST, TFactS, GOA, SIGNOR, GEREDB, NTNU Curated, DoRothEA_A (8 up, 0 down); PMID 15735762, 15731768
- YAP1: ExTRI2; PMID 36787863, 29207260
- CUL2: ExTRI2 (2 up, 0 down); PMID 27153550
- POMC: ExTRI2 (7 up, 0 down); PMID 27935805, 35678423, 29264472, 25942479
- CCNE2: ExTRI2, NTNU Curated, DoRothEA_A (3 up, 2 down); PMID 15767783, 34521301, 26660119, 19564413
- ABCA5: ExTRI2; PMID 35303867
- LHX2: ExTRI2, NTNU Curated (6 up, 0 down); PMID 23036195
- CD2AP: ExTRI2, TRRUST, SIGNOR, NTNU Curated, Pavlidis2021, DoRothEA_A (12 up, 0 down); PMID 22880102
- NCOA3: ExTRI2, TFactS, NTNU Curated, DoRothEA_A (10 up, 0 down); PMID 16916939, 23660594, 27486509
- NSUN2: ExTRI2 (2 up, 0 down); PMID 34345012, 37130916
- SIAH1: TFactS, GEREDB, NTNU Curated, DoRothEA_A (5 up, 0 down); PMID 18627426, 20187294
- CDKN1B: ExTRI2, TFactS, NTNU Curated (10 up, 4 down); PMID 15713665, 21840777, 22955272, 19077036, 28396462, 10417394, 23853093, 23393547 and 2 more
- GABRE: ExTRI2; PMID 25341426
- PERP: ExTRI2 (2 up, 0 down); PMID 30056131, 10733530
- PPP1R13B: ExTRI2, TRRUST, TFactS, NTNU Curated, DoRothEA_A (8 up, 0 down); PMID 15706352, 21479363, 15731768
- KITLG: ExTRI2; PMID 25401222
- ZEB2: ExTRI2 (3 up, 0 down); PMID 25466554, 25600647, 36177008
- NPRL2: ExTRI2 (2 up, 0 down); PMID 34459063
- IL33: ExTRI2 (5 up, 0 down); PMID 31043075, 32160773
- PKM: ExTRI2 (3 up, 0 down); PMID 29925919
- RRM2: ExTRI2, TRRUST, DoRothEA_A (10 up, 2 down); PMID 19416980, 25499121, 31363169, 26093293, 37502888, 30771617, 22403396, 27764728
- DTL: ExTRI2, TFactS, NTNU Curated, DoRothEA_A (6 up, 0 down); PMID 18213392, 37171007
- LINC00668: ExTRI2 (2 up, 0 down); PMID 27036039
- GINS1: ExTRI2 (3 up, 0 down); PMID 37824372
- ARID2: ExTRI2; PMID 34163028
- CDKN1C: ExTRI2, TRRUST, TFactS, NTNU Curated, DoRothEA_A (7 up, 0 down); PMID 20106982, 17173074
- BECN1: ExTRI2 (3 up, 0 down); PMID 20454448, 34801937, 36284303
- SMARCC2: ExTRI2; PMID 33323379
- MSH2: ExTRI2 (3 up, 1 down); PMID 36994850, 18567801, 23776525, 17464330
- CDC6: ExTRI2, TRRUST, TFactS, GEREDB, NTNU Curated, DoRothEA_A (13 up, 0 down); PMID 18541154, 11799067, 19633359, 12411495, 28074012, 25916094, 22523071, 32160773 and 3 more
- DOK1: ExTRI2, TRRUST, NTNU Curated (8 up, 1 down); PMID 23028047, 28429752, 24809689
- GSC: ExTRI2; PMID 37997674
- STAU1: ExTRI2; PMID 32335035
- LILRB1: ExTRI2; PMID 22492316
- DLEU1: ExTRI2; PMID 32449315
- LINC01004: ExTRI2; PMID 36721155
- IGF1R: ExTRI2, TFactS (6 up, 0 down); PMID 19703789, 24863809
- MARCKSL1: ExTRI2 (4 up, 0 down); PMID 24038122, 25466554, 24785275, 24332051
- PRC1 (protein regulator of cytokinesis 1): ExTRI2; PMID 31363169
- IRF5: ExTRI2 (4 up, 0 down); PMID 31692554
- PNPLA3: ExTRI2; PMID 34600974
- CD274: ExTRI2 (5 up, 1 down); PMID 35289120, 37230983, 33252856, 38030304
- NCAPH: ExTRI2; PMID 33311486
- ROR2: ExTRI2 (2 up, 0 down); PMID 31922321, 37904612
- PTTG3P: ExTRI2; PMID 37705754
- FASN: ExTRI2; PMID 26619117, 20890301
- TYMS: ExTRI2, TRRUST, SIGNOR, GEREDB, NTNU Curated, DoRothEA_A (20 up, 0 down); PMID 14618416, 9748140, 10914714, 14679120, 14726656, 7623816, 15280655, 30538221 and 20 more
- LINC00881: ExTRI2; PMID 37250307
- DNAJA1: ExTRI2; PMID 31477839
- DDX23: ExTRI2 (2 up, 0 down); PMID 34966670
- MIR184: ExTRI2 (3 up, 0 down); PMID 27470638
- HOXB9: ExTRI2, DoRothEA_A (3 up, 0 down); PMID 25136922
- RORA: ExTRI2; PMID 37591449
- CDAN1: ExTRI2, TRRUST, TFactS, NTNU Curated, DoRothEA_A (4 up, 0 down); PMID 19336738
- MCM10: ExTRI2, TFactS, DoRothEA_A (3 up, 0 down); PMID 15195143
- RHOBTB2: GEREDB, NTNU Curated; PMID 18039672
- FGF13: ExTRI2; PMID 31341204
- AGR2: ExTRI2 (3 up, 0 down); PMID 34964205, 30647455
- ASF1B: ExTRI2, HTRI, TRRUST, TFactS, GEREDB, NTNU Curated, DoRothEA_A (8 up, 0 down); PMID 17328667
- E2F1: HTRI, TRRUST, TFactS, NTNU Curated (7 up, 3 down); PMID 14576826, 7958836, 16725311, 17976373, 12063292, 14627987, 18632648, 10760093 and 3 more
- CD151: ExTRI2 (3 up, 0 down); PMID 35144091
- SLC16A1: ExTRI2 (2 up, 0 down); PMID 32863950
- TFDP1: ExTRI2 (2 up, 0 down); PMID 37141667, 8223441
- ECE2: ExTRI2 (2 up, 0 down); PMID 36864456
- POLD2: ExTRI2; PMID 36119494
- NOB1: ExTRI2; PMID 37929351
- CEP55: ExTRI2 (2 up, 0 down); PMID 35597996
- TOPBP1: ExTRI2, TFactS (2 up, 0 down); PMID 15195143
- API5: ExTRI2; PMID 26673663
- BCL2L11: ExTRI2, NTNU Curated (24 up, 1 down); PMID 16243973, 19893569, 23152504, 14684737, 37854628, 28125090, 22848730, 22659879 and 8 more
- NOS2: ExTRI2; PMID 19250292
- RUNX1: ExTRI2; PMID 36177008
- ABCA2: ExTRI2; PMID 35303867
- CDKN2B: ExTRI2 (2 up, 1 down); PMID 23416462, 18367454, 25504755
- MIR17HG: ExTRI2 (4 up, 0 down); PMID 20300951, 17135249, 27282946, 18644370, 32917956
- LRBA: ExTRI2, TRRUST, SIGNOR, NTNU Curated (5 up, 0 down); PMID 15064745
- STAU2 (staufen double-stranded RNA binding protein 2): ExTRI2; PMID 26843428, 33663378
- GSK3B: ExTRI2; PMID 26086249
- TACSTD2: ExTRI2; PMID 23610368
- SNHG12: ExTRI2; PMID 32506729
- DUT: ExTRI2, NTNU Curated (2 up, 0 down); PMID 19015155
- APAF1: ExTRI2, HTRI, TRRUST, TFactS, NTNU Curated, Pavlidis2021, DoRothEA_A (25 up, 1 down); PMID 12149244, 12766778, 17600109, 15972851, 18951482, 11389439, 18524851, 18093951 and 13 more
- EBNA1BP2: ExTRI2; PMID 8823166
- MYC: ExTRI2, HTRI, TRRUST, TFactS, NTNU Curated, DoRothEA_A (21 up, 2 down); PMID 12629508, 11705881, 8208548, 24038073, 7753559, 1549358, 1567856, 2721961 and 19 more
- RSPO2: ExTRI2 (2 up, 0 down); PMID 34175894
- KPNA2: ExTRI2 (8 up, 1 down); PMID 30254209, 27009856, 31920336, 31819526
- FOXC2 (forkhead box C2): ExTRI2 (2 up, 0 down); PMID 27654511
- AOPEP (aminopeptidase O (putative)): ExTRI2; PMID 31936744
- CTNNBIP1 (catenin beta interacting protein 1): ExTRI2, TRRUST, TFactS, DoRothEA_A (9 up, 0 down); PMID 21532622, 21310950, 32326181
- LINC01224: ExTRI2; PMID 35576835
- CCNA2: ExTRI2, TFactS, NTNU Curated, DoRothEA_A (22 up, 1 down); PMID 10594784, 14681231, 20580656, 24335704, 9178900, 11264255, 7623816, 34366326 and 23 more
- NPPA: ExTRI2; PMID 21738823
- MIR106B: ExTRI2, GEREDB (2 up, 0 down); PMID 19096009
- SMARCC1: ExTRI2; PMID 33323379
- STIL: ExTRI2, TFactS; PMID 18649360
- PBRM1: ExTRI2; PMID 34163028
- EI24: NTNU Curated; PMID 24014029
- EFNB2: ExTRI2 (4 up, 0 down); PMID 33079978
- CCNA1: ExTRI2; PMID 30191630
- RACGAP1: ExTRI2, HTRI, TRRUST, TFactS, NTNU Curated, Pavlidis2021, DoRothEA_A (6 up, 0 down); PMID 19015243, 21886810, 37196108
- CHEK1: ExTRI2, TRRUST, TFactS, NTNU Curated (7 up, 0 down); PMID 18660752, 14504477, 26867682, 29203250, 23912710, 36644193, 24244429
- TK1: ExTRI2, TFactS, DoRothEA_A (3 up, 1 down); PMID 11799067, 32986894, 29266545, 16407216, 28504694
- WDR77: ExTRI2 (2 up, 0 down); PMID 27274086
- ZBTB16: ExTRI2 (3 up, 0 down); PMID 30914194
- TP53INP1: ExTRI2, TRRUST; PMID 15706352, 23717325
- ITGA2: ExTRI2; PMID 28119367
- MAPK1: ExTRI2, TFactS, DoRothEA_A (2 up, 1 down); PMID 18396012, 31124185
- DRAM1 (DNA damage regulated autophagy modulator 1): ExTRI2, TRRUST, TFactS, GEREDB, DoRothEA_A (7 up, 0 down); PMID 18408756, 35092119
- KRAS: ExTRI2; PMID 26616862, 27936345
- SUZ12: ExTRI2, GEREDB (4 up, 0 down); PMID 11564866, 26268246
- SRSF7: ExTRI2; PMID 34362878
- DYRK1A: ExTRI2, TFactS (2 up, 0 down); PMID 18366763
- ATG4A: TFactS; PMID 19657746
- PTTG1: ExTRI2, TFactS, NTNU Curated, Pavlidis2021 (16 up, 0 down); PMID 19837943, 28242412, 31363169, 36060253, 33294294, 35033090, 36112508
- PDGFB: ExTRI2, NTNU Curated (4 up, 0 down); PMID 24014887
- CASP7: ExTRI2, TRRUST, DoRothEA_A (2 up, 1 down); PMID 12766778, 29654756, 26396186, 16918502, 36595232, 27704360
- TACC3: ExTRI2 (3 up, 0 down); PMID 36221072

Repressed targets (130):
- SELE (selectin E): ExTRI2, NTNU Curated (5 up, 1 down); PMID 22240023, 12438297
- MIR107 (microRNA 107): ExTRI2 (0 up, 3 down); PMID 34758200
- CASP9 (caspase 9): ExTRI2; PMID 21869593
- RAD51-AS1 (RAD51 antisense RNA 1): ExTRI2 (0 up, 2 down); PMID 26230935, 28667302
- HIPK2 (homeodomain interacting protein kinase 2): ExTRI2 (0 up, 2 down); PMID 34963484
- MEOX2 (mesenchyme homeobox 2): ExTRI2; PMID 25466554
- ZFP36 (ZFP36 zinc finger CCCH-type): ExTRI2; PMID 29956753
- SVIL-AS1 (SVIL antisense RNA 1): ExTRI2; PMID 35068325
- TRAF2 (TNF receptor associated factor 2): GEREDB; PMID 10619024
- UTRN (utrophin): ExTRI2, DoRothEA_A; PMID 22678059
- MIR23B (microRNA 23b): ExTRI2; PMID 26041881
- MICA (MHC class I polypeptide-related sequence A): ExTRI2 (1 up, 2 down); PMID 24913980, 30452881, 28197392
- CDK4 (cyclin dependent kinase 4): ExTRI2, GEREDB (1 up, 1 down); PMID 9389735, 31500513, 27412172, 32376557
- PPIF (peptidylprolyl isomerase F): ExTRI2; PMID 25301066
- PTEN (phosphatase and tensin homolog): ExTRI2; PMID 21869593
- SERPINE2 (serpin family E member 2): NTNU Curated; PMID 11559366
- KLK3 (kallikrein related peptidase 3): ExTRI2; PMID 21195876, 16254079
- CPT2 (carnitine palmitoyltransferase 2): ExTRI2 (0 up, 2 down); PMID 33771899
- DIRAS3 (DIRAS family GTPase 3): ExTRI2, HTRI, TRRUST, TFactS, NTNU Curated, DoRothEA_A (0 up, 12 down); PMID 16158053, 16638845, 16757345, 17230502
- FHIT (fragile histidine triad diadenosine triphosphatase): ExTRI2, TRRUST, DoRothEA_A (1 up, 2 down); PMID 15044096, 15798093
- PPM1D (protein phosphatase, Mg2+/Mn2+ dependent 1D): ExTRI2; PMID 16912047, 20209605
- HSPA5 (heat shock protein family A (Hsp70) member 5): ExTRI2, HTRI, TRRUST, TFactS, SIGNOR, NTNU Curated, DoRothEA_A (0 up, 11 down); PMID 18840615, 35293275
- CFLAR (CASP8 and FADD like apoptosis regulator): ExTRI2; PMID 16052233, 18806759
- TFAP2A (transcription factor AP-2 alpha): TFactS, NTNU Curated (0 up, 2 down); PMID 20805990
- ALOX5 (arachidonate 5-lipoxygenase): ExTRI2; PMID 36849252
- CASP2 (caspase 2): ExTRI2, GEREDB (0 up, 2 down); PMID 18418048, 31983631
- SLC47A2 (solute carrier family 47 member 2): ExTRI2 (0 up, 2 down); PMID 30951404, 27821436
- PDP1 (pyruvate dehydrogenase phosphatase catalytic subunit 1): ExTRI2; PMID 35689245
